# Phosphatidylinositol-4-phosphate 5-kinase type-1 gamma (gene PIP5K1C, UniProt O60331, HMDBP03290, locus 19p13.3); also called PIP5K1-gamma, PIP5KIgamma, Phosphatidylinositol-4-phosphate 5-kinase type I gamma, PtdIns(4)P-5-kinase 1 gamma

Organism: Homo sapiens
Type: enzyme
EC: 2.7.1.68
Location: Cell membrane; Peripheral membrane protein; Cytoplasmic side
General function: Involved in phosphatidylinositol phosphate kinase activity
Specific function: Plays a role in membrane ruffling and assembly of clathrin-coated pits at the synapse. Mediates RAC1-dependent reorganization of actin filaments. Participates in the biosynthesis of phosphatidylinositol-4,5-bisphosphate
Domains: PIP5K (PF01504)

## Associated metabolites
Adenosine triphosphate; ADP; Diacylglycerol

## Gene Ontology
Function: phosphatidylinositol phosphate kinase activity; kinase activity; transferase activity, transferring phosphorus-containing groups; transferase activity; catalytic activity; lipid kinase activity
Process: metabolic process; phosphatidylinositol metabolic process; phosphoinositide metabolic process; organophosphate metabolic process; glycerophospholipid metabolic process; phospholipid metabolic process

## References
PMID 15057824, PMID 9628581, PMID 12422219, PMID 12682053, PMID 12847086, PMID 17701898